MNXR132360: reaction in the MetaNetX namespace

Reaction: N-[(R)-3-Hydroxybutyryl]-L-glutamyl-L-leucyl-D-leucyl-L-valyl-2,3-diaminopropionyl-D-leucyl-L-leucyl-N-acetylcysteamine thioester + H2O = N-[(R)-3-Hydroxybutyryl]-L-glutamyl-L-leucyl-D-leucyl-L-valyl-2,3-diaminopropionyl-D-leucyl-L-leucine + N-acetylcysteamine
Not balanced or not checked.
EC numbers: 3.1.2

The same reaction in each source database:
- SABIO-RK 13816: H2O + N-[(R)-3-Hydroxybutyryl]-L-glutamyl-L-leucyl-D-leucyl-L-valyl-2,3-diaminopropionyl-D-leucyl-L-leucyl-N-acetylcysteamine thioester = N-Acetylcysteamine + N-[(R)-3-Hydroxybutyryl]-L-glutamyl-L-leucyl-D-leucyl-L-valyl-2,3-diaminopropionyl-D-leucyl-L-leucine
